ModelSEED biochemistry: EC 1.1.3

100 reactions.

rxn01440 | D-glucosamine:oxygen 1-oxidoreductase | H2O + O2 + GLUM => H2O2 + H+ + Glucosaminate | EC 1.1.3.-; KEGG R01962
rxn02841 | R04048 | O2 + 2-Dehydro-D-glucose => H2O2 + 2-Dehydro-D-glucono-1,5-lactone | EC 1.1.3.-; KEGG R04048
rxn03518 | rxn03518 | O2 + 2-Hydroxypropylphosphonate => H2O2 + Fosfomycin | EC 1.1.3.-
rxn15285 | D-glucosamine:oxygen 1-oxidoreductase | H2O + O2 + beta-D-Glucosamine => H2O2 + H+ + Glucosaminate | EC 1.1.3.-; KEGG R01962
rxn15850 | paromamine:oxygen oxidoreductase | O2 + H+ + Paromamine => H2O2 + 6'-Dehydro-6'-oxoparomamine | EC 1.1.3.-, 1.1.3.43; KEGG R08896; MetaCyc RXN-13165; Rhea 34035, 34036, 34037, 34038; also called paromamine 6'-oxidase; paromamine:oxygen 6'-oxidoreductase
rxn15856 | 6'''-deamino-6'''-hydroxyneomycin C:oxygen oxidoreductase | O2 + H+ + 6'''-Deamino-6'''-hydroxyneomycin C => H2O2 + 6'''-Deamino-6'''-dehydro-6'''-oxoneomycin C | EC 1.1.3.-, 1.1.3.44; KEGG R08902; MetaCyc RXN-13174; Rhea 34047, 34048, 34049, 34050; also called 6'''-hydroxyneomycin C oxidase
rxn16175 | aclacinomycin N:oxygen oxidoreductase | O2 + Aclacinomycin N => H2O2 + Aclacinomycin A | EC 1.1.3.-, 1.1.3.45; KEGG R09334; MetaCyc RXN-14689; Rhea 37423, 37424, 37425, 37426
rxn23435 | 2'-deamino-2'-hydroxyparomamine 6'-oxidase | O2 + 2'-deamino-2'-hydroxyparomamine => H2O2 + 2'-deamino-2'-hydroxy-6'-oxoparomamine | EC 1.1.3.-; KEGG R10207; MetaCyc RXN-13166; also called 2'-Deamino-2'-hydroxyparomamine:oxygen 6'-oxidoreductase
rxn23471 | 6'''-hydroxyparomomycin oxidase | O2 + H+ + 6'''-hydroxyparomomycin => H2O2 + 6'''-oxoparomomycin | EC 1.1.3.-; MetaCyc RXN-13211
rxn25223 | RXN-8905.c | H2O + O2 + S-Allyl-L-cysteine <=> H2O2 + Alliin | EC 1.1.3.-, 1.8.3.-; MetaCyc RXN-8905
rxn25226 | RXN-8910.c | H2O + O2 + S-Allyl-L-cysteine <=> H2O2 + PRENSCO | EC 1.1.3.-; MetaCyc RXN-8910
rxn31797 | D-glucosamine:oxygen 1-oxidoreductase | H2O + O2 + GLUM => H2O2 + H+ + Glucosaminate | EC 1.1.3.-; KEGG R01962; obsolete duplicate of rxn01440, rxn31799
rxn31799 | D-glucosamine:oxygen 1-oxidoreductase | H2O + O2 + GLUM => H2O2 + H+ + Glucosaminate | EC 1.1.3.-; KEGG R01962; obsolete duplicate of rxn01440, rxn31797
rxn41535 | unnamed reaction | O2 + 2-Deoxy-D-glucose => H2O2 + 2-deoxy-D-glucono-1,5-lactone | EC 1.1.3.-; MetaCyc RXN-18514
rxn41759 | unnamed reaction | O2 + L-Lactate => Pyruvate + H2O2 | EC 1.1.3.2; dG'0 -25.5 +/- 0.8 kcal/mol (Group contribution); MetaCyc LACTATE-2-MONOOXYGENASE-RXN; Rhea 55868, 55869, 55870, 55871
rxn00264 | (S)-Malate:oxygen oxidoreductase | O2 + L-Malate => H2O2 + Oxaloacetate | EC 1.1.3.3; dG'0 -25.5 +/- 0.9 kcal/mol (Group contribution); KEGG R00360; MetaCyc MALOX-RXN; also called FAD-dependent malate oxidase; malate oxidase; malic dehydrogenase II; malic oxidase
rxn20161 | malate oxidase | O2 + L-Malate => H2O2 + Oxaloacetate | EC 1.1.3.3; dG'0 -25.5 +/- 0.9 kcal/mol (Group contribution); KEGG R00360; MetaCyc MALOX-RXN; also called (S)-Malate:oxygen oxidoreductase; (S)-malate:oxygen oxidoreductase; FAD-dependent malate oxidase; malic dehydrogenase II; obsolete duplicate of rxn00264
rxn01110 | beta-D-Glucose:oxygen 1-oxidoreductase | O2 + beta-D-Glucose => H2O2 + Gluconolactone | EC 1.1.3.4, 1.1.3.5; KEGG R01522; MetaCyc GLUCOSE-OXIDASE-RXN, HEXOSE-OXIDASE-RXN; Rhea 11428, 11429, 11430, 11431; also called D-hexose:oxygen 1-oxidoreductase; hexose oxidase
rxn44965 | D-galactose oxidase | O2 + Galactose => H2O2 + D-Galactono-1,5-lactone | EC 1.1.3.5; MetaCyc RXN-13740; Rhea 59312, 59313, 59314, 59315
rxn01064 | Cholesterol:oxygen oxidoreductase | O2 + Cholesterol => H2O2 + Cholestenone | EC 1.1.3.6; KEGG R01459; MetaCyc CHOLESTEROL-OXIDASE-RXN; also called 3beta-hydroxy steroid oxidoreductase; 3beta-hydroxysteroid:oxygen oxidoreductase; cholesterol oxidase; cholesterol- O2 oxidoreductase
rxn23174 | RXN-12778.c | O2 + Cholesterol => H2O2 + cholest-5-en-3-one | EC 1.1.3.6; MetaCyc RXN-12778; Rhea 32183, 32184, 32185, 32186
rxn06011 | aromatic alcohol:oxygen oxidoreductase | O2 + Aromatic primary alcohol <=> H2O2 + Aromatic aldehyde | EC 1.1.3.7; KEGG R01491; also called Aryl-alcohol:oxygen oxidoreductase
rxn19187 | aryl-alcohol:oxygen oxidoreductase | O2 + Aromatic-Primary-Alcohols <=> H2O2 + Aryl-Aldehyde | EC 1.1.3.7; MetaCyc ARYL-ALCOHOL-OXIDASE-RXN; also called arom. alcohol oxidase; aryl alcohol oxidase; aryl-alcohol oxidase; veratryl alcohol oxidase
rxn00449 | R00647 | L-Ascorbate + H+ <=> L-xylo-Hexulonolactone | EC 1.1.3.8; KEGG R00647
rxn02279 | L-gulono-1,4-lactone:oxygen 2-oxidoreductase | O2 + L-Gulonolactone => H2O2 + L-xylo-Hexulonolactone | EC 1.1.3.8; KEGG R03184
rxn23445 | L-gulonolactone oxidase | O2 + L-Gulonolactone => H2O2 + L-Ascorbate + H+ | EC 1.1.3.8; KEGG R10053; MetaCyc RXN-13180, RXN-13689; Rhea 32363, 32364, 32365, 32366
rxn00814 | D-Galactose:oxygen 6-oxidoreductase | H2O + O2 + Galactose => H2O2 + H+ + D-Galactonate | EC 1.1.3.9; KEGG R01098; also called galactose oxidase
rxn00815 | D-Galactose:oxygen 6-oxidoreductase | O2 + Galactose => H2O2 + D-galacto-Hexodialdose | EC 1.1.3.9; KEGG R01099; MetaCyc GALACTOSE-OXIDASE-RXN; Rhea 24160, 24161, 24162, 24163
rxn15132 | D-Galactose:oxygen 6-oxidoreductase | H2O + O2 + beta D-Galactose => H2O2 + H+ + D-Galactonate | EC 1.1.3.9; KEGG R01098
rxn15133 | D-Galactose:oxygen 6-oxidoreductase | H2O + O2 + alpha-D-Galactose => H2O2 + H+ + D-Galactonate | EC 1.1.3.9; KEGG R01098
rxn15134 | D-Galactose:oxygen 6-oxidoreductase | O2 + beta D-Galactose => H2O2 + D-galacto-Hexodialdose | EC 1.1.3.9; KEGG R01099; MetaCyc GALACTOSE-OXIDASE-RXN; also called D-galactose oxidase; beta-galactose oxidase; galactose oxidase
rxn15135 | D-Galactose:oxygen 6-oxidoreductase | O2 + alpha-D-Galactose => H2O2 + D-galacto-Hexodialdose | EC 1.1.3.9; KEGG R01099
rxn34771 | galactose oxidase | H2O + O2 + Galactose => H2O2 + H+ + D-Galactonate | EC 1.1.3.9; KEGG R01098; also called D-Galactose:oxygen 6-oxidoreductase; obsolete duplicate of rxn00814
rxn00219 | D-glucose:oxygen 2-oxidoreductase | O2 + D-Glucose => H2O2 + 2-Dehydro-D-glucose | EC 1.1.3.10; KEGG R00302; MetaCyc PYRANOSE-OXIDASE-RXN; also called Pyranose:oxygen 2-oxidoreductase
rxn15027 | D-glucose:oxygen 2-oxidoreductase | O2 + beta-D-Glucose => H2O2 + 2-Dehydro-D-glucose | EC 1.1.3.10; KEGG R00302; MetaCyc PYRANOSE-OXIDASE-RXN; also called glucose 2-oxidase; pyranose oxidase; pyranose-2-oxidase; pyranose:oxygen 2-oxidoreductase
rxn15028 | D-glucose:oxygen 2-oxidoreductase | O2 + alpha-D-Glucose => H2O2 + 2-Dehydro-D-glucose | EC 1.1.3.10; KEGG R00302
rxn01240 | L-Sorbose:oxygen 5-oxidoreductase | O2 + L-Sorbose => H2O2 + 5-Dehydro-D-fructose | EC 1.1.3.11; KEGG R01695; MetaCyc L-SORBOSE-OXIDASE-RXN; also called L-sorbose oxidase
rxn40844 | unnamed reaction | O2 + keto-L-sorbose => H2O2 + 5-Dehydro-D-fructose | EC 1.1.3.11; MetaCyc L-SORBOSE-OXIDASE-RXN; Rhea 17853, 17854, 17855, 17856
rxn01252 | Pyridoxine:oxygen oxidoreductase (deaminating) | O2 + Pyridoxol => H2O2 + Pyridoxal | EC 1.1.3.12, 1.4.3.5; KEGG R01711; MetaCyc PYRIDOXINE-4-OXIDASE-RXN; BiGG PDX3_3, PYDXNO; Rhea 15033, 15034, 15035, 15036; also called Pyridoxamine 5'-phosphate oxidase; pyridoxin 4-oxidase; pyridoxine 4-oxidase; pyridoxine oxidase
rxn00432 | Methanol:oxygen oxidereductase | O2 + Methanol => H2O2 + Formaldehyde | EC 1.1.3.13; KEGG R00608; MetaCyc METHANOL-OXIDASE-RXN; also called Methanol oxidase
rxn05883 | primary alcohol:oxygen oxidoreductase | O2 + 1-Alcohol <=> H2O2 + RCHO | EC 1.1.3.13; KEGG R00637; Rhea 17541, 17542, 17543, 17544, 22756, 22757; also called Primary alcohol:oxygen oxidereductase
rxn19098 | alcohol oxidase | O2 + Primary-Alcohols <=> H2O2 + Aldehydes | EC 1.1.3.13; MetaCyc ALCOHOL-OXIDASE-RXN; also called alcohol:oxygen oxidoreductase; ethanol oxidase
rxn20190 | Methanol oxidase | O2 + Methanol => H2O2 + Formaldehyde | EC 1.1.3.13; KEGG R00608; MetaCyc METHANOL-OXIDASE-RXN; also called Methanol:oxygen oxidereductase; obsolete duplicate of rxn00432
rxn00057 | Catechol:oxygen oxidoreductase (dimerizing) | 3 O2 + 4 Catechol => 6 H2O + 2 Dibenzo[1,4]dioxin-2,3-dione | EC 1.1.3.14, 1.10.3.1; KEGG R00080; MetaCyc CATECHOL-OXIDASE-DIMERIZING-RXN; Rhea 12809, 12810, 12811, 12812; also called catechol oxidase (dimerizing)
rxn00333 | Glycolate:oxygen 2-oxidoreductase | O2 + Glycolate => H2O2 + Glyoxalate | EC 1.1.3.15; dG'0 -24.0 +/- 0.7 kcal/mol (Group contribution); KEGG R00475; MetaCyc RXN-969; BiGG GLYCTO1, GLYCTO10; Rhea 25311, 25312, 25313, 25314; also called (S)-2-Hydroxy-acid:oxygen 2-oxidoreductase; (S)-2-hydroxy-acid oxidase; (S)-2-hydroxy-acid oxidase, putative / glycolate oxidase, putative / short chain alpha-hydroxy acid oxidase, putative; Glycolateoxidase
rxn05979 | (S)-2-Hydroxy-acid:oxygen 2-oxidoreductase | O2 + (S)-2-Hydroxyacid <=> H2O2 + H+ + 2-Oxo acid | EC 1.1.3.15; KEGG R01341
rxn25769 | RXN-969.d | O2 + Glycolate => H2O2 + Glyoxalate | EC 1.1.3.15; dG'0 -24.0 +/- 0.7 kcal/mol (Group contribution); KEGG R00475; MetaCyc RXN-969; BiGG GLYCTO1, GLYCTO10; Rhea 25311, 25312, 25313, 25314; also called (S)-2-Hydroxy-acid:oxygen 2-oxidoreductase; (S)-2-hydroxy-acid oxidase; (S)-2-hydroxy-acid oxidase, putative / glycolate oxidase, putative / short chain alpha-hydroxy acid oxidase, putative; Glycolate:oxygen 2-oxidoreductase; obsolete duplicate of rxn00333, rxn31214, rxn32255, rxn34231
rxn26313 | RXN0-5364.c | O2 + (S)-2-Hydroxyglutarate => 2-Oxoglutarate + H2O2 | EC 1.1.3.15; dG'0 -25.5 +/- 1.0 kcal/mol (Group contribution); MetaCyc RXN0-5364; Rhea 27662, 27663, 27664, 27665
rxn27094 | (S)-2-hydroxy-acid:oxygen 2-oxidoreductase | O2 + S-2-Hydroxyacids1 <=> H2O2 + H+ + 2-Oxo-carboxylates | EC 1.1.3.15; MetaCyc S-2-HYDROXY-ACID-OXIDASE-RXN; also called (S)-2-hydroxy-acid oxidase; Glycolate oxidase; Hydroxy-acid oxidase A; Hydroxy-acid oxidase B
rxn28978 | Hydroxy-acid oxidase A | O2 + S-2-Hydroxyacids1 <=> H2O2 + H+ + 2-Oxo-carboxylates | EC 1.1.3.15; MetaCyc S-2-HYDROXY-ACID-OXIDASE-RXN; also called (S)-2-hydroxy-acid oxidase; (S)-2-hydroxy-acid:oxygen 2-oxidoreductase; Glycolate oxidase; Hydroxy-acid oxidase B; obsolete duplicate of rxn27094
rxn31214 | (S)-2-hydroxy-acid oxidase, peroxisomal, putative / glycolate oxidase, putative / short chain alpha-hydroxy acid oxidase, putative | O2 + Glycolate => H2O2 + Glyoxalate | EC 1.1.3.15; dG'0 -24.0 +/- 0.7 kcal/mol (Group contribution); KEGG R00475; MetaCyc RXN-969; BiGG GLYCTO1, GLYCTO10; Rhea 25311, 25312, 25313, 25314; also called (S)-2-Hydroxy-acid:oxygen 2-oxidoreductase; (S)-2-hydroxy-acid oxidase; (S)-2-hydroxy-acid oxidase, putative / glycolate oxidase, putative / short chain alpha-hydroxy acid oxidase, putative; Glycolate:oxygen 2-oxidoreductase; obsolete duplicate of rxn00333, rxn25769, rxn32255, rxn34231
rxn32255 | Glycolate:oxygen 2-oxidoreductase | O2 + Glycolate => H2O2 + Glyoxalate | EC 1.1.3.15; dG'0 -24.0 +/- 0.7 kcal/mol (Group contribution); KEGG R00475; MetaCyc RXN-969; BiGG GLYCTO1, GLYCTO10; Rhea 25311, 25312, 25313, 25314; also called (S)-2-Hydroxy-acid:oxygen 2-oxidoreductase; (S)-2-hydroxy-acid oxidase; (S)-2-hydroxy-acid oxidase, putative / glycolate oxidase, putative / short chain alpha-hydroxy acid oxidase, putative; Glycolateoxidase; obsolete duplicate of rxn00333, rxn25769, rxn31214, rxn34231
rxn33878 | Glycolate Oxidase | 0.5 O2 + Glycolate => H2O + Glyoxalate | EC 1.1.3.15; dG'0 -46.7 +/- 0.7 kcal/mol (Group contribution)
rxn34231 | (S)-2-hydroxy-acid oxidase | O2 + Glycolate => H2O2 + Glyoxalate | EC 1.1.3.15; dG'0 -24.0 +/- 0.7 kcal/mol (Group contribution); KEGG R00475; MetaCyc RXN-969; BiGG GLYCTO1, GLYCTO10; Rhea 25311, 25312, 25313, 25314; also called (S)-2-Hydroxy-acid:oxygen 2-oxidoreductase; (S)-2-hydroxy-acid oxidase, putative / glycolate oxidase, putative / short chain alpha-hydroxy acid oxidase, putative; Glycolate:oxygen 2-oxidoreductase; Glycolateoxidase; obsolete duplicate of rxn00333, rxn25769, rxn31214, rxn32255
rxn37814 | RXN0-5364.d | O2 + (S)-2-Hydroxyglutarate => 2-Oxoglutarate + H2O2 | EC 1.1.3.15; dG'0 -25.5 +/- 1.0 kcal/mol (Group contribution); MetaCyc RXN0-5364; Rhea 27662, 27663, 27664, 27665; obsolete duplicate of rxn26313
rxn01707 | ecdysone:oxygen 3-oxidoreductase | O2 + Ecdysone => H2O2 + 3-Dehydroecdysone | EC 1.1.3.16; KEGG R02373; MetaCyc ECDYSONE-OXIDASE-RXN; Rhea 11796, 11797, 11798, 11799; also called beta-ecdysone oxidase; ecdysone oxidase
rxn00032 | Choline:oxygen 1-oxidoreductase | O2 + 2 Choline => 2 H2O + 2 Betaine aldehyde | EC 1.1.3.17
rxn00752 | Choline:oxygen 1-oxidoreductase | O2 + Choline => H2O2 + Betaine aldehyde | EC 1.1.3.17; KEGG R01022; MetaCyc CHOLINE-OXIDASE-RXN; Rhea 13505, 13506, 13507, 13508; also called choline oxidase
rxn11743 | betaine aldehyde:oxygen oxidoreductase | H2O + O2 + Betaine aldehyde => H2O2 + H+ + BET | EC 1.1.3.17; KEGG R08211; MetaCyc CHOLINE-OXIDASEII-RXN; Rhea 20369, 20370, 20371, 20372; also called Betaine aldehyde oxidase
rxn11744 | choline oxidase | H2O + 2 O2 + Choline => 2 H2O2 + H+ + BET | EC 1.1.3.17; KEGG R08212; MetaCyc RXN-13178; Rhea 11536, 11537, 11538, 11539
rxn06147 | Secondary-alcohol:oxygen oxidoreductase | O2 + Secondary alcohol <=> H2O2 + Ketone | EC 1.1.3.18; KEGG R02277
rxn27102 | secondary-alcohol oxidase | O2 + Secondary-Alcohols <=> H2O2 + LONG-CHAIN-KETONE | EC 1.1.3.18; MetaCyc SECONDARY-ALCOHOL-OXIDASE-RXN; also called polyvinyl alcohol oxidase; secondary alcohol oxidase; secondary-alcohol:oxygen oxidoreductase
rxn01934 | (S)-2-Hydroxy-2-(4-hydroxyphenyl)acetate:oxygen 1-oxidoreductase | O2 + H+ + (S)-4-Hydroxymandelate => CO2 + H2O2 + p-Hydroxybenzaldehyde | EC 1.1.3.19; KEGG R02673; MetaCyc 4-HYDROXYMANDELATE-OXIDASE-RXN; Rhea 15833, 15834, 15835, 15836; also called 4-hydroxymandelate oxidase; L-4-hydroxymandelate oxidase (decarboxylating)
rxn05761 | long-chain-alcohol:oxygen oxidoreductase | O2 + 2 Long-chain alcohol <=> 2 H2O + 2 Long-chain aldehyde | EC 1.1.3.20; KEGG R00041; not balanced as written (MI:C:4/H:8)
rxn20052 | long-chain fatty alcohol oxidase | O2 + Long-chain-alcohols <=> H2O2 + Long-Chain-Aldehydes | EC 1.1.3.20; MetaCyc LONG-CHAIN-ALCOHOL-OXIDASE-RXN, RXN-4444; also called fatty alcohol oxidase; fatty alcohol:oxygen oxidoreductase; long-chain fatty acid oxidase; long-chain-alcohol oxidase
rxn00614 | sn-Glycerol-3-phosphate:oxygen 2-oxidoreductase | O2 + Glycerol-3-phosphate => H2O2 + Glycerone-phosphate | EC 1.1.3.21; dG'0 -27.9 +/- 1.0 kcal/mol (Group contribution); KEGG R00846; MetaCyc GLYCEROL-3-PHOSPHATE-OXIDASE-RXN; Rhea 18369, 18370, 18371, 18372; also called L-alpha-glycerol-3-phosphate oxidase; L-alpha-glycerophosphate oxidase; alpha-glycerophosphate oxidase; glycerol phosphate oxidase
rxn35164 | glycerol-3-phosphate oxidase | O2 + Glycerol-3-phosphate => H2O2 + Glycerone-phosphate | EC 1.1.3.21; dG'0 -27.9 +/- 1.0 kcal/mol (Group contribution); KEGG R00846; MetaCyc GLYCEROL-3-PHOSPHATE-OXIDASE-RXN; Rhea 18369, 18370, 18371, 18372; also called L-alpha-glycerol-3-phosphate oxidase; L-alpha-glycerophosphate oxidase; alpha-glycerophosphate oxidase; glycerol phosphate oxidase; obsolete duplicate of rxn00614
rxn00026 | thiamine:oxygen 5-oxidoreductase | O2 + Thiamin => H2O2 + Thiamine aldehyde | EC 1.1.3.23; KEGG R00033
rxn00052 | thiamine-aldehyde:oxygen 5-oxidoreductase | H2O + O2 + Thiamine aldehyde => H2O2 + H+ + Thiamin acetic acid | EC 1.1.3.23; KEGG R00072
rxn01536 | Thiamin:oxygen 5-oxidoreductase | H2O + 2 O2 + Thiamin => 2 H2O2 + H+ + Thiamin acetic acid | EC 1.1.3.23; KEGG R02132; MetaCyc THIAMIN-OXIDASE-RXN; Rhea 21280, 21281, 21282, 21283; also called thiamin dehydrogenase; thiamine dehydrogenase; thiamine oxidase; thiamine:oxygen 5-oxidoreductase
rxn04949 | L-2-hydroxyphytanate:oxygen 2-oxidoreductase | O2 + L-2-Hydroxyphytanate => H2O2 + 2-Oxophytanate | EC 1.1.3.27; KEGG R07151; MetaCyc HYDROXYPHYTANATE-OXIDASE-RXN; also called hydroxyphytanate oxidase
rxn00042 | inosine:oxygen 5'-oxidoreductase | O2 + 2 Inosine => 2 H2O + 2 5'-Oxoinosine | EC 1.1.3.28; KEGG R00055; MetaCyc RXN-7802; Rhea 23036, 23037, 23038, 23039; also called Nucleoside:oxygen 5'-oxidoreductase; nucleoside oxidase; nucleoside:oxygen 5'-oxidoreductase
rxn04054 | inosine:oxygen 5'-oxidoreductase | O2 + Inosine => H2O + H+ + 9-Riburonosylhypoxanthine | EC 1.1.3.28; KEGG R05821; MetaCyc NUCLEOSIDE-OXIDASE-RXN; Rhea 28651, 28652, 28653, 28654; also called Nucleoside:oxygen 5'-oxidoreductase; nucleoside oxidase; nucleoside:oxygen 5'-oxidoreductase
rxn04055 | rxn04055 | O2 + 4 H+ + 2 5'-Oxoinosine => 2 H2O + 2 9-Riburonosylhypoxanthine | EC 1.1.3.28; not balanced as written (MI:H:-2/O:2|CI:-6)
rxn11662 | 5'-oxoinosine:oxygen 5'-oxidoreductase | O2 + 2 5'-Oxoinosine => 2 H+ + 2 9-Riburonosylhypoxanthine | EC 1.1.3.28; KEGG R05822; MetaCyc RXN-7803; Rhea 19957, 19958, 19959, 19960; also called nucleoside oxidase; nucleoside:oxygen 5'-oxidoreductase
rxn00894 | N-acetyl-D-glucosamine:oxygen 1-oxidoreductase | H2O + O2 + N-Acetyl-D-glucosamine => H2O2 + H+ + N-Acetyl-D-glucosaminate | EC 1.1.3.29; KEGG R01203; MetaCyc N-ACYLHEXOSAMINE-OXIDASE-RXN; Rhea 13029, 13030, 13031, 13032; also called N-Acyl-D-hexosamine:oxygen 1-oxidoreductase
rxn15157 | N-acetyl-D-glucosamine:oxygen 1-oxidoreductase | H2O + O2 + N-Acetyl-beta-D-glucosamine => H2O2 + H+ + N-Acetyl-D-glucosaminate | EC 1.1.3.29; KEGG R01203; MetaCyc N-ACYLHEXOSAMINE-OXIDASE-RXN; also called N-acyl-D-hexosamine oxidase; N-acyl-D-hexosamine:oxygen 1-oxidoreductase; N-acyl-beta-D-hexosamine:oxygen 1-oxidoreductase; N-acylhexosamine oxidase
rxn06319 | Polyvinyl-alcohol:oxygen oxidoreductase | O2 + PVA <=> H2O2 + Oxidized polyvinyl alcohol | EC 1.1.3.30; KEGG R03135; not balanced as written (CPDFORMERROR)
rxn20605 | dehydrogenase, polyvinyl alcohol | O2 + POLYVINYL-ALCOHOL <=> H2O2 + 2 H+ + Oxidized-Polyvinyl-Alcohol | EC 1.1.3.30; MetaCyc POLYVINYL-ALCOHOL-OXIDASE-RXN; also called PVA oxidase; polyvinyl-alcohol oxidase; polyvinyl-alcohol:oxygen oxidoreductase; not balanced as written (CI:2)
rxn45967 | unnamed reaction | 2 O2 + POLYVINYL-ALCOHOL <=> 2 H2O2 + Oxidized-Polyvinyl-Alcohol | EC 1.1.3.30; MetaCyc POLYVINYL-ALCOHOL-OXIDASE-RXN
rxn11561 | D-Arabinono-1,4-lactone:oxygen oxidoreductase | O2 + D-Arabinono-1,4-lactone => H2O2 + H+ + Dehydro-D-arabinono-1,4-lactone | EC 1.1.3.37; KEGG R02715; MetaCyc 1.1.3.37-RXN; also called ALO; D-arabinono-1,4-lactone oxidase; D-arabinono-gamma-lactone oxidase
rxn37874 | 1.1.3.37-RXN.e | O2 + D-Arabinono-1,4-lactone => H2O2 + H+ + Dehydro-D-arabinono-1,4-lactone | EC 1.1.3.37; KEGG R02715; MetaCyc 1.1.3.37-RXN; also called ALO; D-Arabinono-1,4-lactone:oxygen oxidoreductase; D-arabinono-1,4-lactone oxidase; D-arabinono-1,4-lactone:oxygen oxidoreductase; obsolete duplicate of rxn11561
rxn02065 | Vanillyl alcohol:oxygen oxidoreductase | O2 + Vanillyl alcohol => H2O2 + Vanillin | EC 1.1.3.38; KEGG R02877; MetaCyc 1.1.3.38-RXN; Rhea 10036, 10037, 10038, 10039; also called 4-hydroxy-2-methoxybenzyl alcohol oxidase; vanillyl-alcohol oxidase
rxn03965 | Nucleoside:oxygen 5'-oxidoreductase (H2O2-forming) | 2 O2 + 4 H+ + Adenosine => 2 H2O2 + 9-Riburonosyladenine | EC 1.1.3.39; not balanced as written (MI:H:-3/O:1|CI:-5)
rxn03966 | R05696 | O2 + Adenosine => H2O2 + 5'-Dehydroadenosine | EC 1.1.3.39; KEGG R05696; MetaCyc RXN-11786; Rhea 18185, 18186, 18187, 18188; also called nucleoside oxidase (H2O2-forming)
rxn03967 | rxn03967 | O2 + 4 H+ + 5'-Dehydroadenosine => H2O2 + 9-Riburonosyladenine | EC 1.1.3.39; not balanced as written (MI:H:-3/O:1|CI:-5)
rxn11659 | Nucleoside:oxygen 5'-oxidoreductase (H2O2-forming) | H2O + 2 O2 + Adenosine => 2 H2O2 + H+ + 9-Riburonosyladenine | EC 1.1.3.39; KEGG R05695; MetaCyc 1.1.3.39-RXN; Rhea 15489, 15490, 15491, 15492; also called nucleoside oxidase (H2O2-forming)
rxn11660 | R05697 | H2O + O2 + 5'-Dehydroadenosine => H2O2 + H+ + 9-Riburonosyladenine | EC 1.1.3.39; KEGG R05697; MetaCyc RXN-11787; Rhea 22540, 22541, 22542, 22543; also called nucleoside oxidase (H2O2-forming)
rxn03968 | Mannitol:oxygen oxidoreductase (cyclizing) | O2 + D-Mannitol => H2O2 + D-Mannose | EC 1.1.3.40; KEGG R05698; MetaCyc 1.1.3.40-RXN; Rhea 18513, 18514, 18515, 18516
rxn15547 | Mannitol:oxygen oxidoreductase (cyclizing) | O2 + D-Mannitol => H2O2 + alpha-D-Mannose | EC 1.1.3.40; KEGG R05698
rxn15548 | Mannitol:oxygen oxidoreductase (cyclizing) | O2 + D-Mannitol => H2O2 + beta-D-Mannose | EC 1.1.3.40; KEGG R05698
rxn16899 | mannitol oxidase | O2 + D-Mannitol => H2O2 + MANNOSE | EC 1.1.3.40; MetaCyc 1.1.3.40-RXN; also called D-arabitol oxidase; D-mannitol oxidase; mannitol:oxygen oxidoreductase (cyclizing)
rxn04950 | xylitol:oxygen oxidoreductase | O2 + Xylitol => H2O2 + Xylose | EC 1.1.3.41; KEGG R07152; MetaCyc 1.1.3.41-RXN; Rhea 22308, 22309, 22310, 22311; also called Xylitol oxidase
rxn25940 | alditol oxidase | O2 + Alditols <=> H2O2 + Aldoses | EC 1.1.3.41; MetaCyc RXN-9926; also called AldO; alditol:oxygen oxidoreductase; xylitol oxidase; xylitol:oxygen oxidoreductase
rxn41615 | unnamed reaction | O2 + Alditol <=> H2O2 + Aldoses | EC 1.1.3.41; MetaCyc RXN-9926
rxn16648 | prosolanapyrone-II:oxygen 3'-oxidoreductase | O2 + Prosolanapyrone II => H2O2 + Prosolanapyrone III | EC 1.1.3.42; KEGG R09807; MetaCyc RXN-12674; Rhea 31679, 31680, 31681, 31682; also called SPS (ambiguous); Sol5 (ambiguous); prosolanapyrone II oxidase; prosolanapyrone-II oxidase
rxn39737 | (S)-4-hydroxymandelate:oxygen 1-oxidoreductase | O2 + (S)-4-Hydroxymandelate => H2O2 + 4-Hydroxybenzoylformate | EC 1.1.3.46; KEGG R06633; MetaCyc RXN-15300; Rhea 41227, 41228, 41229, 41230
rxn47004 | unnamed reaction | 2 H2O + 3 O2 + HMF => 3 H2O2 + 2 H+ + 2,5-furan dicarboxylate | EC 1.1.3.47; MetaCyc RXN-15851; Rhea 32683, 32684, 32685, 32686
rxn42042 | unnamed reaction | O2 + KDO => H2O2 + (2R,4R,5R,6S)-2,4,5-trihydroxy-6-[(1S)-1-hydroxy-2-oxoethyl]oxane-2-carboxylate | EC 1.1.3.48; MetaCyc RXN-16746; Rhea 46888, 46889, 46890, 46891
rxn42322 | unnamed reaction | O2 + Mandelonitrile => H2O2 + benzoyl cyanide | EC 1.1.3.49; MetaCyc RXN-17966; Rhea 50360, 50361, 50362, 50363